retinol palmitate
Sus scrofa, Comparative Toxicogenomics Database, MeSH C014794

Interactions in context:
- PDIA3 protein results in increased hydrolysis of retinol palmitate (PMID 16798117)
